Reaction: 25-O-deacetyl-27-O-demethylrifamycin SV = 27-O-demethylrifamycin SV
Not balanced or not checked.
Compounds:
- 25-O-deacetyl-27-O-demethylrifamycin SV (MNXM730940; metacycM:CPD-10238), C34H43NO11, charge 0, SMILES CC1=C(O)C2=C3C(O)=CC(=C2O)NC(=O)/C(C)=C\C=C\[C@H](C)[C@H](O)[C@@H](C)[C@@H](O)[C@@H](C)[C@H](O)[C@H](C)[C@@H](O)/C=C/O[C@@]2(C)OC1=C3C2=O
- 27-O-demethylrifamycin SV (MNXM738051; chebi:84572), C36H44NO12, charge -1, SMILES CC(=O)O[C@H]1[C@H](C)[C@H](O)[C@H](C)[C@@H](O)[C@@H](C)/C=C/C=C(/C)C(=O)NC2=C(O)C3=C(C(O)=C2)C2=C(O[C@](C)(O/C=C/[C@H](O)[C@H]1C)C2=O)C(C)=C3[O-]

The same reaction in each source database:
- ModelSEED: Demethyl-desacetyl-rifamycin SV = 27-O-Demethyl-rifamycin SV

Names: R06997

Source identifiers: ModelSEED rxn04804
MetaNetX MNXR134774
